UDP-2,3-diacetamido-2,3-dideoxy-alpha-D-glucuronate (cpd20972) in ModelSEED biochemistry

formula C19H25N4O18P2, charge -3, mass 662.0; SMILES CC(=O)N[C@H]1[C@@H](OP(=O)([O-])OP(=O)([O-])OC[C@H]2O[C@@H](n3ccc(=O)[nH]c3=O)[C@H](O)[C@@H]2O)O[C@H](C(=O)[O-])[C@@H](O)[C@@H]1NC(C)=O; InChIKey GZLIMKLKXDFTJR-LTMKHLKMSA-K

Synonyms: UDP-2,3-diacetamido-2,3-dideoxy-alpha-D-glucuronic acid; UDP-alpha-D-GlcNAc3NAcA; uridine 5'-[3-(2,3-diacetamido-2,3-dideoxy-alpha-D-glucopyranuronosyl) diphosphate]

KEGG C19725; MetaCyc CPD-10313; ChEBI 58745

Formed in:
- H2O [inside] + ATP [inside] + UDP-2,3-diacetamido-2,3-dideoxy-alpha-D-glucuronate [outside] => ADP [inside] + Phosphate [inside] + H+ [inside] + UDP-2,3-diacetamido-2,3-dideoxy-alpha-D-glucuronate [inside] (rxn18489, EC 3.6.3.18)
- UDP-2,3-diacetamido-2,3-dideoxy-alpha-D-glucuronate [outside] <=> UDP-2,3-diacetamido-2,3-dideoxy-alpha-D-glucuronate [inside] (rxn29383)
- H+ [outside] + UDP-2,3-diacetamido-2,3-dideoxy-alpha-D-glucuronate [outside] <=> H+ [inside] + UDP-2,3-diacetamido-2,3-dideoxy-alpha-D-glucuronate [inside] (rxn29556)
- Acetyl-CoA + UDP-2-acetamido-3-amino-2,3-dideoxy-alpha-D-glucuronate <=> CoA + H+ + UDP-2,3-diacetamido-2,3-dideoxy-alpha-D-glucuronate (rxn40004, EC 2.3.1.201)
Consumed in:
- UDP-2,3-diacetamido-2,3-dideoxy-alpha-D-glucuronate <=> UDP-2,3-diacetamido-2,3-dideoxy-alpha-D-mannuronate (rxn16442, EC 5.1.3.23)
- UDP-2,3-diacetamido-2,3-dideoxy-alpha-D-glucuronate + N-acetyl-alpha-D-glucosaminyl-(C55 omega-saturated dolichyl phosphate) <=> UDP + H+ + 2,3-diacetamido-2,3-dideoxy-beta-D-uronateglucosyl-(1->3)-N-acetyl-alpha-D-glucosaminyl-(C55 omega-saturated dolichyl phosphate) (rxn41972, EC 2.4.1.335)
- UDP-2,3-diacetamido-2,3-dideoxy-alpha-D-glucuronate + CPD-18231 <=> UDP + H+ + CPD-18232 (rxn45993)
- UDP-2,3-diacetamido-2,3-dideoxy-alpha-D-glucuronate + an archaeal dolichyl N-acetyl-alpha-D-glucosaminyl phosphate <=> UDP + H+ + an archaeal dolichyl 3-O-(2,3-diacetamido-2,3-dideoxy- beta-D-glucuronosyl)-N-acetyl- alpha-D-glucosaminyl phosphate (rxn52472)
- UDP-2,3-diacetamido-2,3-dideoxy-alpha-D-glucuronate + N-acetyl-alpha-D-glucosaminyl-(C55 omega-saturated dolichyl phosphate) <=> UDP + H+ + CPD-18232 (rxn58865)
- H2O + UDP-2,3-diacetamido-2,3-dideoxy-alpha-D-glucuronate <=> Acetate + UDP-3-acetamido-2-amino-2,3-dideoxy-alpha-D-glucuronate (rxn59847)